Caption: General scheme of the canonical chemotactic sensing and signaling pathway in the bacterial membrane for governing motility functions, which are also accessible for protein activity sensing. Receptor proteins associate in large complexes of trimers of dimers, spanning the inner membrane toward the cytoplasm. In the cytoplasm, the receptors associate with the histidine kinase CheA and the adaptor protein CheW. Upon stimulus binding, CheA autophosphorylates. Subsequently the response regulator protein CheY activates and translocates the information to the flagella motor proteins, ultimately inducing a change in the direction of flagella rotation (dotted lines) or flagellar speed. The chemotaxis components, and flagellar basal body proteins, for instance the FlhA and FliM proteins, also provide a regulatory platform for diverse activity inputs and protein-protein interactions (symbolized by X). Phosphorylated CheY can be dephosphorylated for signal termination by various proteins, for instance CheZ. CM, cytoplasmic membrane; P, phosphoryl group. CW – clockwise; CCW – counterclockwise (for the direction of flagellar rotation). The top of the panel points to the outside of the bacterial envelope.
Paper: Protein Activity Sensing in Bacteria in Regulating Metabolism and Motility. Alejandra Alvarado, et al. Front Microbiol. 2019;10:3055. PMC6978683, F1
Pathway figure: General scheme of the canonical chemotactic sensing and signaling pathway in the bacterial membrane for governing motility functions, which are also accessible for protein activity sensing
